MNXR180024: R06916_c

Reaction: NADH (MNXM10) + ADP (MNXM40333) + 1-methylnaphthalene (MNXM6617) + O2 (MNXM735438) = (1-naphthyl)methanol (MNXM6494) + NAD(+) (MNXM8) + H2O (WATER)
Not balanced or not checked.
Compounds:
- NADH (MNXM10; chebi:57945), C21H27N7O14P2, charge -2, SMILES NC(=O)C1=CN([C@@H]2O[C@H](COP(=O)([O-])OP(=O)([O-])OC[C@H]3O[C@@H](N4C=NC5=C4N=CN=C5N)[C@H](O)[C@@H]3O)[C@@H](O)[C@H]2O)C=CC1
- ADP (MNXM40333; chebi:456216), C10H12N5O10P2, charge -3, SMILES NC1=NC=NC2=C1N=CN2[C@@H]1O[C@H](COP(=O)([O-])OP(=O)([O-])[O-])[C@@H](O)[C@H]1O
- 1-methylnaphthalene (MNXM6617; chebi:50717), C11H10, charge 0, SMILES CC1=CC=CC2=CC=CC=C12
- O2 (MNXM735438; chebi:15379), O2, charge 0, SMILES O=O
- (1-naphthyl)methanol (MNXM6494; chebi:38137), C11H10O, charge 0, SMILES OCC1=CC=CC2=CC=CC=C21
- NAD(+) (MNXM8; chebi:57540), C21H26N7O14P2, charge -1, SMILES NC(=O)C1=CC=C[N+]([C@@H]2O[C@H](COP(=O)([O-])OP(=O)([O-])OC[C@H]3O[C@@H](N4C=NC5=C4N=CN=C5N)[C@H](O)[C@@H]3O)[C@@H](O)[C@H]2O)=C1
- H2O (WATER; mnx:WATER), H2O, charge 0, SMILES [H]O[H]
EC numbers: 1.14.13.-

The same reaction in each source database:
- ModelSEED rxn31718 (R06916_c): NADH + O2 + ADP + 1-Methylnaphthalene = H2O + NAD + 1-Naphthalenemethanol
